Pathway figure: Proposed working model for the co‐domestication of cold tolerance and female flower development mediated by CsEIN2
Paper: Co‐domestication of cold tolerance and female flower is determined by CsEIN2 in cucumber. Caixia Li, et al. Plant Biotechnol J. 2025 Oct;23(10). PMC12483969, F7

Caption: A proposed working model for the co‐domestication of cold tolerance and female flower development mediated by CsEIN2. In this conceptual framework, cold stress triggers the rapid production of ethylene. In cucumber accessions carrying the CsEIN2 CTC allele, ethylene quickly accumulates and activates the ethylene signalling pathway. Three elite variants in the C‐terminal end of the CsEIN2 (CsEIN2C) protein are proteolytically cleaved and translocated to the nucleus, leading to high binding affinity with CsEIN3 protein to accelerate CsCBF2 and CsERF31 expression, thus enhancing cold tolerance and producing more female flowers. In cucumber accessions carrying the CsEIN2 TCG allele, the dysfunctional CsEIN2C is unable to interact with CsEIN3 in the nucleus; therefore, CsCBF2 and CsERF31 expression is low, resulting in an apparent cold‐sensitive and fewer female flower phenotype. The increasing prevalence of accessions with CsEIN2 CTC and the decreasing frequency of those with CsEIN2 TCG from low latitudes to high latitudes suggest that CsEIN2 plays a significant role in the adaptation of cucumber to higher latitudes
